# Photosynthesis (Light-Dependent Reactions) (SMP0012093, PW012956)

Organism: Arabidopsis thaliana
Category: Metabolite Pathway / Metabolic

## Reactions and transport
1. Phosphate + Adenosine diphosphate => Adenosine triphosphate; catalyst: F-type ATPase (Chloroplast) (AT2G07707, atpI, atpB, ATPC1, ATPD, atpH, atpA, atpE); in Chloroplast
2. 4 plastocyanin (DRT112) => 4 plastocyanin (DRT112) + 4 Electron; catalyst: Photosystem I (psaA, PSAG, PSAL, psaD1, psaE1, PSAK, PSAN, PSAF, psaB, psaC, psaJ, PSAO, psaI, PSAH2); EC 1.97.1.12; in Chloroplast
3. 4 plastocyanin (DRT112) + 4 Electron => 4 plastocyanin (DRT112); catalyst: cytochrome b6-f complex (petD, petA, PETC); EC 1.10.9.1; in Chloroplast
4. 2 Hydrogen Ion + 2 NADP + 4 Electron => 2 NADPH; catalyst: ferredoxin-NADP+ reductase (FNR1); in Chloroplast
5. 2 Water => 4 Hydrogen Ion [Chloroplast] + Oxygen [Chloroplast] + 4 Electron; catalyst: Photosystem II (PSBW, psbT, psbL, psbK, psbJ, PPD1, psbH, PSB27, ALB3, psbM, psbI, psbA, PSBQA, PSBP-1, PSBR, psbC, psbE, PSBO1, NPQ4, PSB28, psbD, psbF, psbB) in Chloroplast
6. 4 Hydrogen Ion + 2 plastoquinone + 4 Electron => 2 plastoquinol; catalyst: Photosystem II (PSBW, psbT, psbL, psbK, psbJ, PPD1, psbH, PSB27, ALB3, psbM, psbI, psbA, PSBQA, PSBP-1, PSBR, psbC, psbE, PSBO1, NPQ4, PSB28, psbD, psbF, psbB); EC 1.10.3.9; in Chloroplast
7. 2 plastoquinol + 8 Hydrogen Ion => 8 Hydrogen Ion + 2 plastoquinone + 4 Electron; catalyst: cytochrome b6-f complex (petD, petA, PETC); EC 1.10.9.1; in Chloroplast
8. 4 oxidized ferredoxin [iron-sulfur] cluster + 4 Electron => 4 reduced ferredoxin [iron-sulfur] cluster; catalyst: Photosystem I (psaA, PSAG, PSAL, psaD1, psaE1, PSAK, PSAN, PSAF, psaB, psaC, psaJ, PSAO, psaI, PSAH2); in Chloroplast
9. 4 reduced ferredoxin [iron-sulfur] cluster => 4 oxidized ferredoxin [iron-sulfur] cluster + 4 Electron; catalyst: ferredoxin-NADP+ reductase (FNR1); in Chloroplast

## Proteins
photosystem II protein D2 (psbD, P56761); photosystem II protein D1 (psbA, P83755); photosystem II CP47 chlorophyll apoprotein (psbB, P56777); photosystem II CP43 chlorophyll apoprotein (psbC, P56778); photosystem II reaction center protein K (psbK, P56782); photosystem II cytochrome b559 subunit beta (psbF, P62095); photosystem II cytochrome b559 subunit alpha (psbE, P56779); photosystem II reaction center protein J (psbJ, P56781); photosystem II reaction center protein L (psbL, P60129); photosystem II oxygen-evolving enhancer protein 1 (PSBO1, P23321); photosystem II reaction center protein I (psbI, P62100); photosystem II oxygen-evolving enhancer protein 3 (PSBQA, Q9XFT3); photosystem II oxygen-evolving enhancer protein 2 (PSBP-1, Q42029); photosystem II reaction center protein H (psbH, P56780); photosystem II reaction center protein M (psbM, P62109); photosystem II 22kDa protein (NPQ4, Q9XF91); photosystem II 10kDa protein (PSBR, P27202); photosystem II PsbW protein (PSBW, Q39194); photosystem II PsbT protein (psbT, P61839); cytochrome b6; photosystem II 13kDa protein (PSB28, Q8W0Y8); apocytochrome f (petA, P56771); cytochrome b6-f complex subunit 4 (petD, P56774); photosystem II PsbY protein; photosystem II Psb27 protein (PSB27, Q9LR64); photosystem II PsbZ protein; cytochrome b6-f complex subunit 5; cytochrome b6-f complex subunit 8; cytochrome b6-f complex iron-sulfur subunit (PETC, Q9ZR03); F-type ATPase subunit beta (atpB, P19366); photosystem I subunit O (PSAO, Q949Q5); F-type ATPase subunit gamma 1 (ATPC1, Q01908); F-type ATPase subunit alpha (atpA, P56757); photosystem I subunit X (PSAK, Q9SUI5); photosystem I subunit IX (psaJ, P56769); photosystem I reaction center subunit N (PSAN, P49107); photosystem I subunit XI (PSAL, Q9SUI4); photosystem I subunit VIII (psaI, P56768); photosystem I subunit VI-1 (PSAH2, Q9SUI6); F-type ATPase subunit b (AT2G07707, P93303); F-type ATPase subunit a (atpI, P56758); ferredoxin-NADP+ reductase (FNR1, Q9FKW6); F-type ATPase subunit delta (ATPD, Q9SSS9); F-type ATPase subunit c (atpH, P56760); F-type ATPase subunit epsilon (atpE, P09468); photosystem I subunit VII (psaC, P62090); photosystem I P700 chlorophyll a apoprotein A2 (psaB, P56767); photosystem I subunit IV A (psaE1, Q9S831); photosystem I subunit II-I (psaD1, Q9S7H1); photosystem II PsbP domain-containing protein 1 (PPD1, O23403); plastocyanin (DRT112, P42699); photosystem I P700 chlorophyll a apoprotein A1 (psaA, P56766); photosystem II inner membrane protein ALBINO3 (ALB3, Q8LBP4); photosystem I subunit V (PSAG, Q9S7N7); photosystem I subunit III (PSAF, Q9SHE8)

## Metabolites
Adenosine diphosphate; Adenosine triphosphate; Electron; Hydrogen Ion; NADP; NADPH; Oxygen; Phosphate; Water; oxidized ferredoxin [iron-sulfur] cluster; plastoquinol; plastoquinone; reduced ferredoxin [iron-sulfur] cluster

## Summary
Photosynthesis involves the transfer and harvesting of energy from sunlight and the fixation of carbon dioxide into carbohydrates. This process occurs in higher plants, including Arabidopsis thaliana. Oxygenic photosynthesis requires water, which acts as an electron donor molecule. The reactions which involve the trapping of sunlight are known as "light reactions", and result in the production of NADPH, adenosine triphosphate, and molecular oxygen. The "dark reactions" are known as the Calvin cycle, and involve the use of the products of the light reactions to fix carbon dioxide and produce carbohydrates. The light-dependent reactions of photosynthesis begins with photosystem II, located in the thylakoid membrane within chloroplasts, which captures light energy to transfer electrons from water to plastoquinone. This process generates oxygen as well as a proton gradient used to synthesize ATP. The D1/D2 (psbA/psbD) reaction center heterodimer binds P680, the primary electron donor of PSII as well as several subsequent electron acceptors. Next, the cytochrome b6-f complex mediates electron transfer between photosystem II (PSII) and photosystem I (PSI). Plastoquinol shuttles electrons from PSII to cytochrome b6-f complex. Plastocyanin shuttles electrons from cytochrome b6-f complex to PSI. Photosystem I is a plastocyanin-ferredoxin oxidoreductase which uses light energy to transfer an electron from the donor P700 chlorophyll pair to the electron acceptors A0, A1, FX, FA and FB in turn. The function of PSI is to produce the NADPH necessary for the reduction of CO2 in the Calvin-Benson cycle. Finally, the proton gradient allows ATPase to synthesize ATP from ADP.

## References
PMID 16669773, PMID 8590463, PMID 10574454, PMID 11113141, PMID 20923938, PMID 17601825, PMID 19245862, PMID 10907847, PMID 11115876, PMID 8580968, PMID 16040609